# Transferred to 1.14.14.23
EC 1.14.13.17
Class: Oxidoreductases > Acting on paired donors, with incorporation or reduction of molecular oxygen > With NADH or NADPH as one donor, and incorporation of one atom of oxygen into the other donor

[Reactions in KEGG]
  Cholest-5-ene-3beta,26-diol + [Reduced NADPH---hemoprotein reductase] + Oxygen <=> 7alpha,27-Dihydroxycholesterol + [Oxidized NADPH---hemoprotein reductase] + H2O (R07372)

[Comment]
  Transferred entry: cholesterol 7alpha-monooxygenase. Now EC 1.14.14.23, cholesterol 7alpha-monooxygenase

[History]
  EC 1.14.13.17 created 1976, deleted 2016
